Pathway figure: Targeting neural reflex circuits in immunity to treat kidney disease
Paper: Targeting neural reflex circuits in immunity to treat kidney disease. Mark D. Okusa, et al. Nat Rev Nephrol. 2017 Nov;13(11):669-680. PMC6049817, F2

Caption: In the efferent pathway, descending projections from the brain (for example, from brainstem and hypothalamic regions) synapse on sympathetic preganglionic neurons in the intermediolateral cell column (IML) of the thoracic and lumbar spinal cord. Sympathetic preganglionic neurons in the lumbar spinal cord project through the ventral horn to the aorticorenal ganglion and activate the renal sympathetic nerve, which innervates the kidney and releases noradrenaline, neuropeptide Y and ATP. Sensory afferents in the kidney, which release substance P and calcitonin gene-related peptide, have their cells bodies in the dorsal root ganglia and synapse centrally on interneurons in the dorsal horn of the spinal cord that transmit information to various regions of the brain. Although the kidney does not seem to have vagal efferent input, some evidence suggests that vagal afferent neurons arising in the nodose ganglion innervate the kidney, thus providing a pathway for integration with the nucleus tractus solitarius (NTS) and subsequent second order neuronal targets in the brain.
